Organism: Escherichia coli K-12 MG1655
Source: RegulonDB 14.5
Location: 3376279-3377420, reverse strand
Promoter sequences: the transcription start is the capital letter

Genes in order:
1. sspA (b3229): stringent starvation protein A
2. sspB (b3228): ClpXP protease specificity-enhancing factor

Transcription units:
- sspA, sspB, from promoter sspAp, start -149 from sspA, sequence tctttttccccatttccggcatcgactcaccacaatggtcgcaaaatctggtaaactatcAtccaattttctgcccaaatg; ends at a mapped terminator. Strong evidence, PMID 15126466, 1721886, 3121585, 8022275.

Operon: sspAB
